Relations of Homo sapiens RPL23AP37 in Comparative Toxicogenomics Database, through Pathway Commons
Pathway Commons computed the links between genes from records about chemicals. Many just mean that two genes share a chemical or a treatment in the cited papers.

RPL23AP37 has its expression controlled by ESR1 [PMID 20884965].
RPL23AP37 is affected by genistein [PMID 20884965].